putative membrane protein
KEGG ortholog K08979

Functional classification
- KEGG Orthology (KO) > Not Included in Pathway or Brite > Poorly characterized > General function prediction only

Cross-references
- COG: COG3356
